Pathway: hydrogen sulfide biosynthesis
Organism: Escherichia coli O45:K1 (strain S88 / ExPEC)

Class: Sulfur metabolism

Sub-pathway: sulfite from sulfate
Step 1 of 3: Sulfate adenylyltransferase subunit 2, gene cysD (ECS88_3023), UniProt B7MKM6, EC 2.7.7.4
  sulfate + ATP + H(+) = adenosine 5'-phosphosulfate + diphosphate [RHEA:18133]
  Function: With CysN forms the ATP sulfurylase (ATPS) that catalyzes the adenylation of sulfate producing adenosine 5'-phosphosulfate (APS) and diphosphate, the first enzymatic step in sulfur assimilation pathway. APS synthesis involves the formation of a high-energy phosphoric-sulfuric acid anhydride bond driven by GTP hydrolysis by CysN coupled to ATP hydrolysis by CysD.
  Evidence for the pathway: by sequence model
Step 1 of 3: Sulfate adenylyltransferase subunit 1, gene cysN (ECS88_3022), UniProt B7MKM5, EC 2.7.7.4
  sulfate + ATP + H(+) = adenosine 5'-phosphosulfate + diphosphate [RHEA:18133]
  Function: With CysD forms the ATP sulfurylase (ATPS) that catalyzes the adenylation of sulfate producing adenosine 5'-phosphosulfate (APS) and diphosphate, the first enzymatic step in sulfur assimilation pathway. APS synthesis involves the formation of a high-energy phosphoric-sulfuric acid anhydride bond driven by GTP hydrolysis by CysN coupled to ATP hydrolysis by CysD.
  Evidence for the pathway: by sequence model
Step 2 of 3: Adenylyl-sulfate kinase, gene cysC (ECS88_3021), UniProt B7MKM4, EC 2.7.1.25
  adenosine 5'-phosphosulfate + ATP = 3'-phosphoadenylyl sulfate + ADP + H(+) [RHEA:24152]
  Evidence for the pathway: by sequence model
Step 3 of 3: Phosphoadenosine 5'-phosphosulfate reductase, gene cysH (ECS88_3026), UniProt B7MKM9, EC 1.8.4.8
  [thioredoxin]-disulfide + sulfite + adenosine 3',5'-bisphosphate + 2 H(+) = [thioredoxin]-dithiol + 3'-phosphoadenylyl sulfate [RHEA:11724]
  Location: Cytoplasm
  Evidence for the pathway: by sequence model

Sub-pathway: hydrogen sulfide from sulfite (NADPH route)
Step 1 of 1: Sulfite reductase [NADPH] hemoprotein beta-component, gene cysI (ECS88_3027), UniProt B7MKN0, EC 1.8.1.2
  hydrogen sulfide + 3 NADP(+) + 3 H2O = sulfite + 3 NADPH + 4 H(+) [RHEA:13801]
  Cofactors: siroheme, [4Fe-4S] cluster
  Evidence for the pathway: by sequence model
